SLC22A4
Organism: Homo sapiens
Identifier: Q9H015
Protein name: Solute carrier family 22 member 4

Regulation collected from pathway and interaction resources:
RUNX1 (Runt-related transcription factor 1) induces transcription of SLC22A4 [ARACNe-GTEx, ExTRI, TRRUST, DoRothEA confidence D; PMID 15184985, 17142562, 18328148]
TP63 (Tumor protein 63) induces transcription of SLC22A4 [HTRI, HTRIdb, DoRothEA confidence D; PMID 17521434]
Binding partners, no direction known: PDZK1 [HINT, HPRD, Lit-BM-17; PMID 14531806, 15553237]

Intercellular roles and location: cell surface, extracellular, intracellular, plasma membrane, receptor, transmembrane, transporter